IscR regulon
Shewanella pealeana ATCC 700345, RegPrecise 3

Biological process: Iron-sulfur cluster biogenesis
Effector: Iron-sulfur cluster redox state
Regulator family: Rrf2
Regulator locus tag: Spea_1487
Regulog: IscR - Shewanellaceae
Regulator type: Transcription factor
Regulation mode: repressor
Size: 11 genes in 5 operons
Method: comparative genomics reconstruction; positions are relative to the first gene's start codon

Regulated operons:
- nfuA. Site: AATTCTTACTAAAACACTCAGGTTT at -47 (score 4.5). Genes: nfuA (Spea_4010): NfuA Fe-S protein maturation.
- erpA. Site: TTACTTGAACAAAACACTCAGGTAT at -64 (score 5.7). Genes: erpA (Spea_0985): ErpA, essential respiratory protein A / probable iron binding protein from the HesB_IscA_SufA family.
- dnrN. Site: TTAACTGAGTATTTTACTCAAGTAA at -102 (score 5.8). Genes: dnrN (Spea_0383): Nitric oxide-dependent regulator DnrN or NorA.
- ygbA. Site: ATAACCAAGTAGCTTACTAAGGTAT at -28 (score 5). Genes: ygbA (Spea_0303): hypothetical protein involved in nitrosative stress.
- iscR-iscS-iscU-iscA-hscB-hscA-fdx. Sites: ATACTTGACCGAATTGCTAGGCTTT at -90 (score 5); ATACTTGACTAAAATAGTCGGGTAT at -65 (score 6.4). Genes: iscR (Spea_1487): Iron-sulfur cluster regulator IscR; iscS (Spea_1488): Cysteine desulfurase (EC 2.8.1.7), IscS subfamily; iscU (Spea_1489): Iron-sulfur cluster assembly scaffold protein IscU; iscA (Spea_1490): Iron binding protein IscA for iron-sulfur cluster assembly; hscB (Spea_1491): Chaperone protein HscB; hscA (Spea_1492): Chaperone protein HscA; fdx (Spea_1493): ferredoxin, 2Fe-2S type, ISC system.
